# USP11
Organism: Homo sapiens
Identifier: P51784
Protein name: Ubiquitin carboxyl-terminal hydrolase 11

Regulation collected from pathway and interaction resources:
- Binding partners, no direction known: AMBRA1 [SPIKE; PMID 20562859]; BECN1 [SPIKE; PMID 20562859]; GABARAPL2 [SPIKE; PMID 20562859]; MAP1LC3A [SPIKE; PMID 20562859]; MAP1LC3B [SPIKE; PMID 20562859]; MAP1LC3C [SPIKE; PMID 20562859]; RANBP9 [HPRD, Lit-BM-17; PMID 12084015]; RELB [CancerCellMap, HPRD, SPIKE; PMID 14743216, 17145710]; SETDB1 [HPRD, SPIKE; PMID 16169070]; TBL3 [HPRD, SPIKE; PMID 16169070]; TCEAL1 [HINT, InnateDB, SPIKE; PMID 19615732, 26496610, 33961781, 17353931]; TCEAL4 [HINT, InnateDB; PMID 19615732, 26496610]; USP4 [HINT, InnateDB; PMID 19615732, 33961781]; USP7 [HINT, InnateDB; PMID 19615732, 20601937, 26496610]

Intercellular roles and location: intracellular
NetPath pathways: Tumor necrosis factor (TNF) alpha